Causal activity model. Organism: Mus musculus.

1. activity of Epg5 [PMID 27715390]
   occurs in: retinal cell [PMID 27715390]
   is causally upstream of or within inclusion body assembly [PMID 27715390]

2. activity of Epg5 [PMID 27715390]
   occurs in: retinal cell [PMID 27715390]
   is causally upstream of or within protein aggregate center assembly [PMID 27715390]

3. activity of Epg5 [PMID 27715390]
   occurs in: retinal cell [PMID 27715390]
   is causally upstream of or within maintenance of protein complex location [PMID 27715390]

4. activity of Epg5 [PMID 27715390]
   occurs in: photoreceptor cell [PMID 27715390]
   is causally upstream of or within homeostasis of number of retina cells [PMID 27715390]

5. activity of Epg5 [PMID 27715390]
   occurs in: retina outer nuclear layer [PMID 27715390]
   is causally upstream of or within homeostasis of number of retina cells [PMID 27715390]

6. activity of Epg5 [PMID 27715390]
   occurs in: retina outer nuclear layer [PMID 27715390]
   is causally upstream of or within apoptotic process [PMID 27715390]

7. activity of Epg5 [PMID 27715390]
   is causally upstream of or within response to unfolded protein [PMID 27715390]

8. activity of Epg5 [PMID 27715390]
   is causally upstream of or within gene expression [PMID 27715390]

Gene products: Epg5

Model: Epg5 mouse PMID:27715390